Candidate Homo sapiens genes, from OCR of the figure and alias matching: PLVAP, WDTC1, GRHPR, SDHB, OFCC1, AGXT

Caption: (A) The proteins in the shikimate pathway. (B) Chemical reactions of shikimate dehydrogenase (SDH) and shikimate kinase (SK). SDH converts 3-dehydroshikimate into shikimate using NAPDH and then SK converts shikimate into shikimate 3-phosphate by ATP. These three compounds share the same substructure (blue region). (C) Establishment of site-moiety maps of SDH and SK. A site-moiety map represents the binding environments of a protein binding site by anchors. (D) The site-moiety map alignment of SDH and SK for identifying the conserved binding environments (pathway anchors). (E) Pathway anchors of SDH and SK. Hydrogen-bonding and van der Waals anchors are colored in green and gray, respectively. (F) Pathway inhibitors identified by the pathway anchors.
Paper: Pathway-based Screening Strategy for Multitarget Inhibitors of Diverse Proteins in Metabolic Pathways. Kai-Cheng Hsu, et al. PLoS Comput Biol. 2013 Jul;9(7):e1003127. PMC3701698, F1
Pathway figure: Pathway-based Screening Strategy for Multitarget Inhibitors of Diverse Proteins in Metabolic Pathways
